Ortholog: putative heme transporter
KEGG ortholog K20468

Functional classification
* KEGG Orthology (KO) > Brite Hierarchies > Protein families: signaling and cellular processes > Transporters
* Transporters > Other transporters > Others

Genes in model organisms
* Mycobacterium tuberculosis H37Rv: Rv0204c

Cross-references
* COG: COG0392
* TC: 4.D.2.4.1

References
* Tullius MV et al. Discovery and characterization of a unique mycobacterial heme acquisition system. Proc Natl Acad Sci U S A 108:5051-6 (2011) PMID:21383189
